Koduru2022 - Lactobacillus plantarum ATCC8014 (BioModels MODEL2210190006): Peptidoglycan biosynthesis
Organism: Lactiplantibacillus plantarum
20 reactions and 17 genes.

- ATP + L-Lysine + UDP-N-acetylmuramoyl-L-alanyl-D-glutamate => ADP + 2 H+ + Phosphate + UDP-N-acetylmuramoyl-L-alanyl-D-glutamyl-L-lysine in the cytoplasm. UDP-N-acetylmuramoyl-L-alanyl-D-glutamate-lysine synthetase (alpha-glutamate) (EC 6.3.2.7), encoded by COBRAProtein702.
- D-Alanyl-D-alanine + ATP + UDP-N-acetylmuramoyl-L-alanyl-D-glutamyl-L-lysine => ADP + Phosphate + UDP N acetylmuramoyl L alanyl D glutamyl L lysyl D alanyl D alanine in the cytoplasm. UDP N acetylmuramoyl L alanyl D glutamyl L lysyl D alanyl D alanine synthetase alpha glutamate (EC 6.3.2.10), encoded by COBRAProtein718.
- UDP N acetylmuramoyl L alanyl D glutamyl L lysyl D alanyl D alanine + Undecaprenyl phosphate => Undecaprenyl diphospho N acetylmuramoyl L alanyl D glutamyl L lysyl D alanyl D alanine + UMP in the cytoplasm. phospho N acetylmuramoyl pentapeptide transferase alpha glutamate (EC 2.7.8.13), no gene assigned.
- Undecaprenyl diphospho N acetylmuramoyl L alanyl D glutamyl L lysyl D alanyl D alanine + UDP-N-acetyl-D-glucosamine => H+ + Undecaprenyl diphospho N acetylmuramoyl N acetylglucosamine L alanyl D glutamyl L lysyl D alanyl D alanine + UDP in the cytoplasm. UDP N acetylglucosamine N acetylmuramyl pentapeptide pyrophosphoryl undecaprenol N acetylglucosamine transferase (EC 2.4.1.227), encoded by COBRAProtein707.
- Phosphoenolpyruvate + UDP-N-acetyl-D-glucosamine => Phosphate + UDP-N-acetyl-3-O-(1-carboxyvinyl)-D-glucosamine in the cytoplasm. UDP-N-acetylglucosamine 1-carboxyvinyltransferase (EC 2.5.1.7), encoded by COBRAProtein706 or COBRAProtein705.
- Undecaprenyl-diphospho-N-acetylmuramoyl-L-alanyl-gamma-D-glutamyl-L-lysyl-D-alanyl-D-alanine + UDP-N-acetyl-D-glucosamine => H+ + Undecaprenyl-diphospho-N-acetylmuramoyl-(N-acetylglucosamine)-L-alanyl-gamma-D-glutamyl-L-lysyl-D-alanyl-D-alanine + UDP in the cytoplasm. undecaprenyldiphospho-muramoylpentapeptide beta-N-acetylglucosaminyltransferase (EC 2.4.1.227), encoded by COBRAProtein707.
- Undecaprenyl-diphospho-N-acetylmuramoyl-(N-acetylglucosamine)-L-alanyl-gamma-D-glutamyl-L-lysyl-D-alanyl-D-alanine => Undecaprenyl diphosphate + peptido1-LPL in the cytoplasm. peptidoglycan glycosyltransferase (EC 2.4.1.129), encoded by COBRAProtein863 or COBRAProtein863.
- H2O + Undecaprenyl diphosphate => H+ + Phosphate + Undecaprenyl phosphate in the cytoplasm. undecaprenyl-diphosphatase (EC 3.6.1.27), no gene assigned.
- UDP-N-acetyl-D-glucosamine + Undecaprenyl phosphate => UMP + Undecaprenyl diphospho N-acetyl-glucosamine in the cytoplasm. UDP-N-acetylglucosamine:undecaprenylphosphate N-acetylglucosamine -1-phosphate transferase (EC 2.7.8.33), encoded by COBRAProtein30.
- UDP-N-acetyl-D-mannosamine + Undecaprenyl diphospho N-acetyl-glucosamine => H+ + UDP + Undecaprenyl-diphospho-N-acetylglucosamine-N-acetylmannosamine in the cytoplasm. N-acetylglucosaminyldiphospho-undecaprenol-N-acetyl-beta-D-mannosaminyltransferase (EC 2.4.1.187), encoded by COBRAProtein719.
- Undecaprenyl phosphate + UDP-N-acetylmuramoyl-L-alanyl-D-glutamyl-meso-2,6-diaminopimeloyl-D-alanyl-D-lactate => Undecaprenyl-diphospho-N-acetylmuramoyl-L-alanyl-D-glutamyl-meso-2,6-diaminopimeloyl-D-alanyl-D-lactate + UMP in the cytoplasm. phospho-N-acetylmuramoyl-pentapeptide-transferase (meso-2 (EC 2.7.8.13), encoded by COBRAProtein525.
- UDP-N-acetyl-D-glucosamine + Undecaprenyl-diphospho-N-acetylmuramoyl-L-alanyl-D-glutamyl-meso-2,6-diaminopimeloyl-D-alanyl-D-lactate => H+ + Undecaprenyl-diphospho-N-acetylmuramoyl-(N-acetylglucosamine)-L-alanyl-D-glutamyl-meso-2,6-diaminopimeloyl-D-alanyl-D-lactate + UDP in the cytoplasm. UDP-N-acetylglucosamine-N-acetylmuramyl-(pentapeptide)pyrophosphoryl-undecaprenol N-acetylglucosamine transferase (EC 2.4.1.227), encoded by COBRAProtein707.
- Undecaprenyl-diphospho-N-acetylmuramoyl-(N-acetylglucosamine)-L-alanyl-D-glutamyl-meso-2,6-diaminopimeloyl-D-alanyl-D-lactate => peptidoglycan with D-lac as C-terminal residue to form pentadepsipeptide + Undecaprenyl diphosphate in the cytoplasm. peptidoglycan glycosyltransferase (EC 2.4.1.129), encoded by (COBRAProtein549 and COBRAProtein547 and COBRAProtein550) or (COBRAProtein549 and COBRAProtein547 and COBRAProtein548).
- ATP + Undecaprenol => ADP + H+ + Undecaprenyl phosphate in the cytoplasm. undecaprenol kinase (EC 2.7.1.66), encoded by COBRAProtein713.
- D-Alanyl-D-alanine + ATP + UDP-N-acetylmuramoyl-L-alanyl-gamma-D-glutamyl-L-lysine => ADP + H+ + Phosphate + UDP-N-acetylmuramoyl-L-alanyl-gamma-D-glutamyl-L-lysyl-D-alanyl-D-alanine in the cytoplasm. UDP-N-acetylmuramoyl-L-alanyl-D-glutamyl-L-lysine:alanyl-D-alanine ligase (ADP-forming) (EC 6.3.2.10), encoded by COBRAProtein718.
- D-Alanyl-D-alanine + H2O => 2 D-Alanine in the cytoplasm. D-alanine-D-alanine dipeptidase (EC 3.4.17.14), encoded by COBRAProtein748.
- H2O + UDP-N-acetylmuramoyl-L-alanyl-D-glutamyl-meso-2,6-diaminopimeloyl-D-alanyl-D-alanine <=> D-Alanine + UDP-N-acetylmuramoyl-L-alanyl-D-gamma-glutamyl-meso-2,6-diaminopimelate-D-alanine in the cytoplasm. D-alanyl-D-alanine carboxypeptidase (EC 3.4.17.8), encoded by COBRAProtein790.
- H2O + peptido1_LME => D-Alanine + peptido_LME in the cytoplasm. serine-type D-Ala-D-Ala carboxypeptidase (EC 3.4.16.4), encoded by COBRAProtein801 or COBRAProtein790.
- H2O + gdpman => GDP + H+ + D-Mannose in the cytoplasm. GDP-mannose mannosyl hydrolase, encoded by COBRAProtein863 or COBRAProtein863.
- H2O + ksi-deg2 => N-Acetyl-D-glucosamine + ksi-deg3 in the cytoplasm. ENGASE3, encoded by COBRAProtein863.

Genes: COBRAProtein30, COBRAProtein525, COBRAProtein549, COBRAProtein547, COBRAProtein550, COBRAProtein548, COBRAProtein863, COBRAProtein702, COBRAProtein706, COBRAProtein705, COBRAProtein707, COBRAProtein713, COBRAProtein718, COBRAProtein719, COBRAProtein748, COBRAProtein790, COBRAProtein801